Relations of Homo sapiens LRWD1 in Comparative Toxicogenomics Database, through Pathway Commons
Gene-to-gene relations here were derived automatically, often by joining two papers through a shared chemical. They need not mean that one gene acts on the other.

LRWD1 has its expression controlled by INS [PMID 28628672].
LRWD1 is affected by (+)-catechin [PMID 24763279]; 3-isobutyl-1-methyl-7H-xanthine [PMID 28628672]; 4,4'-sulfonyldiphenol [PMID 28628672]; FR900359 [PMID 37730182]; aristolochic acid A [PMID 33212167]; benzo[a]pyrene [PMID 26238291, 27901495]; bisphenol A [PMID 33376534]; caffeine [PMID 35688186]; copper(II) sulfate [PMID 19549813]; coumarin [PMID 35688186]; cyclosporin A [PMID 25562108]; dexamethasone [PMID 28628672]; indometacin [PMID 28628672]; ivermectin [PMID 32959892]; menadione [PMID 20044591]; ozone [PMID 35430440]; paracetamol [PMID 29067470]; sodium arsenite [PMID 34032870]; urethane [PMID 28818685]; valproic acid [PMID 29154799].